Ehhadh (Peroxisomal bifunctional enzyme, Q9DBM2), Mus musculus
============================================================

Lipid metabolism enzyme curated in SwissLipids (SLP:000000491). Curated reactions: 8.

- H2O + (2E)-dodecenedioyl-CoA => (3S)-hydroxydodecanedioyl-CoA [RHEA:39076]
- (3S)-hydroxydodecanedioyl-CoA + NAD+ => H+ + NADH + 3-oxododecanedioyl-CoA [RHEA:39080]
- (2E)-octenedioyl-CoA + H2O => (3S)-hydroxyoctanedioyl-CoA [RHEA:22533]
- NAD+ + (3S)-hydroxyoctanedioyl-CoA => 3-oxooctanedioyl-CoA + H+ + NADH [RHEA:22849]
- H2O + (2E)-decenedioyl-CoA => (3S)-hydroxydecanedioyl-CoA [RHEA:39092]
- (3S)-hydroxydecanedioyl-CoA + NAD+ => 3-oxodecanedioyl-CoA + NADH + H+ [RHEA:39096]
- (2E)-tetradecenedioyl-CoA + H2O => (3S)-hydroxytetradecanedioyl-CoA [RHEA:40208]
- (3S)-hydroxytetradecanedioyl-CoA + NAD+ => 3-oxotetradecanedioyl-CoA + NADH + H+ [RHEA:40212]